Complex: High-throughput cluster 384
Organism: Saccharomyces cerevisiae S288C
Source: YHTP2008, clusters from affinity purification and mass spectrometry

Subunits:
GEA2
TUB1

Related known complex: Tubulins